Transcription factor: ZNF431 (zinc finger protein 431)
Species: Homo sapiens
Database: CollecTRI
Content: signed transcription factor to target gene interactions collected from curated and text-mined resources

Targets with no sign in the literature, counted as activated by default (1):
- PTCH1 (patched 1): ExTRI; PMID 21177534
